Pathway: coenzyme M biosynthesis
Organism: Methanothermus fervidus (strain ATCC 43054 / DSM 2088 / JCM 10308 / V24 S)

Class: Cofactor biosynthesis

Sub-pathway: sulfoacetaldehyde from phosphoenolpyruvate and sulfite
Step 3 of 4: L-sulfolactate dehydrogenase, gene mdh (Mfer_0389), UniProt P16142, EC 1.1.1.-
  (S)-malate + NAD(+) = oxaloacetate + NADH + H(+) [RHEA:21432] PMID:10850983, PMID:11451450
  (S)-malate + NADP(+) = oxaloacetate + NADPH + H(+) [RHEA:10824] PMID:10850983
  (2R)-3-sulfolactate + NAD(+) = 3-sulfopyruvate + NADH + H(+) [RHEA:15533] PMID:10850983
  (2R)-3-sulfolactate + NADP(+) = 3-sulfopyruvate + NADPH + H(+) [RHEA:15537] PMID:10850983
  Location: Cytoplasm
  Function: Oxidoreductase that catalyzes the NAD(+)-dependent oxidation of (S)-malate to oxaloacetate and of (R)-sulfolactate to sulfopyruvate, a step in the biosynthesis of the methanogenic cofactor coenzyme M. Is also able to catalyze the reverse reactions, even more efficiently, using both NADH and NADPH as reductants, although showing a preference for NADPH (PubMed:10850983). Cannot use pyruvate/lactate and 2-oxoglutarate/(S)-2-hydroxyglutarate as substrates (PubMed:10850983, PubMed:11451450).
  Evidence for the pathway: curator inference (PMID:10850983)
